# ADGRL3-FLRT3-UNC5B complex

Organism: Homo sapiens
Source: CORUM
Cell line: HEK293 cells
Purification: fluorescence-activated cell sorting
Reference: PMID 26235030

Latrophilins (LPHN1-3) are cell-surface molecules that belong to the adhesion-type G-protein-coupled receptor (GPCR) family. FLRT3 binds the other two proteins simultaneously and bridges them, although LPHN3 and UNC5 do not directly interact with each other (PMID: 26235030).

Subunits (3):
- ADGRL3 (adhesion G protein-coupled receptor L3): Adhesion G protein-coupled receptor L3
- FLRT3 (fibronectin leucine rich transmembrane protein 3): Leucine-rich repeat transmembrane protein FLRT3
- UNC5B (unc-5 netrin receptor B): Netrin receptor UNC5B

Synonyms: FLRT3-LPHN3-UNC5B complex; FLRT3-ADGRL3-UNC5B complex
Functions: neuron migration; G protein-coupled receptor signaling pathway; synapse assembly; cell-cell adhesion
